EC 2.8.1.3: thiosulfate--thiol sulfurtransferase

Other names: glutathione-dependent thiosulfate reductase; sulfane reductase
Class: Transferases (EC 2.-.-.-) > Transferring sulfur-containing groups (EC 2.8.-.-) > Sulfurtransferases (EC 2.8.1.-)
Reaction catalysed:
- thiosulfate + 2 glutathione = glutathione disulfide + hydrogen sulfide + sulfite + 2 H(+)
Rhea reactions: thiosulfate + 2 glutathione = glutathione disulfide + hydrogen sulfide + sulfite + 2 H(+) (RHEA:14505)
Comments:
- The primary product is glutathione hydrodisulfide, which reacts with glutathione to give glutathione disulfide and sulfide.
- L-Cysteine can also act as acceptor.

Swiss-Prot proteins (1 in 1 organisms):
- Homo sapiens (Human): TSTD1 (Q8NFU3)
